Organism: Bos taurus
Type: enzyme
EC: 4.3.2.9
General function: Involved in acyltransferase activity
Specific function: Catalyzes the formation of 5-oxoproline from gamma-glutamyl dipeptides and may play a significant role in glutathione homeostasis. Induces release of cytochrome c from mitochondria with resultant induction of apoptosis.

Reactions:
Gamma-Glutamylcysteine => L-Cysteine + Pyroglutamic acid
5-L-Glutamyl-L-alanine => Pyroglutamic acid + L-Alanine

Associated metabolites:
Pyroglutamic acid

Pathways:
Glutathione Metabolism (SMP0087167)

Protein: Gamma-glutamylcyclotransferase (gene GGCT, UniProt Q32LE4, BMDBP01242)